Organism: Homo sapiens

Regulation collected from pathway and interaction resources:
- Signalling regulators without a cited paper, each activates [this gene product]: OSM, RUNX2 [Wang]
- RUNX2 (Runt-related transcription factor 2) induces transcription of [this gene product] [ExTRI, NTNU.Curated, TFactS, DoRothEA confidence D; PMID 17042739, 21931789]
- SP7 (Transcription factor Sp7) represses transcription of [this gene product] [ExTRI, NTNU.Curated; PMID 21931789]
- Binding partners, no direction known: ATN1 [HPRD, SPIKE; PMID 16713569]; ATRAID [IntAct, Lit-BM-17; PMID 21723284]; GFI1B [HPRD, SPIKE; PMID 16713569]

Intercellular roles and location: extracellular, intracellular, secreted

Target: NELL1
Identifier: Q92832
Protein name: Protein kinase C-binding protein NELL1